Pathway: heme O biosynthesis
Organism: Cereibacter sphaeroides (strain ATCC 17025 / ATH 2.4.3) (Rhodobacter sphaeroides)

Class: Porphyrin-containing compound metabolism

Sub-pathway: heme O from protoheme
Step 1 of 1: Protoheme IX farnesyltransferase, gene ctaB (Rsph17025_0615), UniProt A4WQ57, EC 2.5.1.141
  heme b + (2E,6E)-farnesyl diphosphate + H2O = Fe(II)-heme o + diphosphate [RHEA:28070]
  Location: Cell inner membrane; Multi-pass membrane protein
  Evidence for the pathway: by sequence model
